# Dydrogesterone
Organism: Homo sapiens

Receptors in cell-cell communication lists:
PGR (Progesterone receptor): listed by MetaLinksDB; metabolite binding; score 912; metabolite activation